Ortholog: Straboviridae baseplate hub assembly protein Gp28
KEGG ortholog K26791
Symbol: gp28

Pathways
* Virion - Bacteriophages T4 and T7 (map03259)

Functional classification
* KEGG Orthology (KO) > Brite Hierarchies > Viral protein families > Viral proteins
* Viral proteins > dsDNA viruses (phages) > Escherichia phage

Cross-references
* TC: 1.K.1.1.1

References
* Miller ES et al. Bacteriophage T4 genome. Microbiol Mol Biol Rev 67:86-156, table of contents (2003) doi:10.1128/mmbr.67.1.86-156.2003
* Nieradko J and Koszalka P. Evidence of interactions between Gp27 and Gp28 constituents of the central part of bacteriophage T4 baseplate. Acta Microbiol Pol 48:233-42 (1999)
